# hsa-miR-636

Organism: Homo sapiens
Source: DIANA-TarBase

Experimentally supported targets (26):
NHLRC2, COPZ1, USF3, MARCKS, ARL6IP5, ZBTB44, UBE4A, LYSMD3, OSBPL8, FHIP2A, MYLIP, BCL3, FAM199X, IRF2, TPD52, SPRED1, RAB5B, CCNG1, TCF12, HNRNPA3, BTG2, WNK1, CCDC6, AKIRIN1, PAG1,
SLAIN2
